GINsim logical model, repository rhyence/bi131-2l-week7: PI3K_cell_cycle_apoptosis (part 3 of 3)

Cell cycle control model published by Sizek et al (2019) [1].
This Boolean model encompasses 87 components representing different molecular species and cellular processes involved in the regulation of cell proliferation versus apoptosis for a generic human cell. The authors conceived this complex model as an association of different functional modules:
- Growth Signalling module (green nodes): incorportates growth signalling pathways driving cell cycle commitment, responsible for modeling the dynamics of PI3K, AKT1, MAPK and mTORC.
- Restriction Switch (blue nodes): responsible for commitment to DNA synthesis.
- Origin Licensing switch (yellow nodes): responsible for licensing and firing of replication origins.
- Phase Switch (pink nodes): responsible for modeling cell cycle progression (G2 -> M -> G1). The switch was expanded to incorporate for the role of Polo like kinase 1 (Plk1) during mitosis.
- Apoptosis Switch (red nodes): responsible for modeling cell survival versus apoptosis.
- Cellular processes (orange nodes): helps to identify the phenotypic state and include some regulatory mechanisms.
The resulting model reproduces hyperactive PI3K-driven cytokinesis failure and genome duplication and predicts the molecular drivers responsible for these failures by linking hyperactive PI3K to mis-regulation of Polo-like kinase 1 (Plk1) expression late in G2.

- Casp9: levels 0-1. Logical rule: Procaspase 9 is cleaved into active Caspase 9 by Caspase 3, or by the apoptosome (which relies on Cytochrome C for its assembly) in the absence of IAP proteins.  Regulatory inputs: Procaspase 9 is a direct cleavage target of Caspase 3 [1]. XIAP, cIAP1 and cIAP2 inhibitor the the cytochrome c-induced activation of procaspase-9 [2]. Cytochrome c binds to APAF-1 proteins, promoting their assembly into the apoptosome, a platform for procaspase 9 binding and cleavage into its active form [3].
- Casp3: levels 0-1. Logical rule: Activation of Caspase 3 requires proteolytic cleavage of procaspase-3 by initiator caspases such as Caspase 9 or Caspase 8. It is assumed that cooperation of two of the three caspases (Casp9, Casp8, Casp3) is required in the presence of IAPS, which inhibit the proteolytic activity of Caspase 3 by bind tightly to its active site. In the absence of IAPS, either of the three caspases can cleave and activate Caspase 3.  Regulatory inputs: IAPs bind tightly to the active site of Caspase 3, keeping its activity in check [1,2]. Active Caspase 9 cleaves Caspase 3 [3]. Caspase 8 can cleav
- CAD: levels 0-1. Logical rule: Caspase-activated DNase (CAD) is activated when its inhibition is released via the cleavage of ICAD (inhibitor of caspase-activated DNase). While Capsase 3 and 7 (a direct target of Caspase 9) can inhibit ICAD [1], it is assumed they are both required, as CAD = ON represents terminal, irreversible apoptotic commitment, which is fully locked in when both Caspase 3 and 9 are ON.  Regulatory inputs: Caspase 3 relives CAD inhibition by cleaving its inhibitor ICAD [1]. In addition of Caspase 3, CAD inhibition can also be relieved by ICAD cleavage by Caspase 7, which is a direct target
- ATR: levels 0-1. Logical rule and regulatory input: ATR accumulates at replication forks during unperturbed DNA synthesis [1].
- CHK1: levels 0-1. Logical rule and regulatory input: ATR kinase activates CHK1 at replication forks, which not only blocks premature mitosis but also regulates the rate of origin firing by keeping Cdc25 protein levels from increasing above their physiological range [1].
- Ca2: levels 0-1. Logical rule and regulatory input: IP3 travels from the cell membrane to the endoplasmic reticulum where it opens IP3-sensitive Ca2+ channels, releasing a sudden Ca2+ efflux from the ER into the cytosol [1].
- DAG: levels 0-1. Logical rule and regulatory input: Membrane-bound, active PLCγ is responsible for converting phosphatidylinositol(4,5)P2 (PIP2) to the second messenger diacylglycerol (DAG), along with IP3 [1].
- DR4_5: levels 0-1. Logical rule and regulatory input: The DR4 and DR5 death receptors, represented by the DR4_5 node, are activated by extracellular Trail [1].
- ERK: levels 0-1. Logical rule and regulatory inputs: MEK phosphorylates and activates the ERK kinase [1].
- GF_High: levels 0-1; fixed. Logical rule: The GF_High (fixed input) node represents an extracellular environment with saturating levels of growth factors; this input node is self-sustaining in the absence of in silico perturbation.
- IP3: levels 0-1. Logical rule and regulatory input: Membrane-bound, active PLCγ is responsible for converting phosphatidylinositol(4,5)P2 (PIP2) to the second messenger inositol(1,4,5)P3 (IP3) responsible for triggering a sudden Ca2+ influx from the endoplasmic reticulum, along with DAG (diacylglycerol, another second messenger) [1].
- MEK: levels 0-1. Logical rule and regulatory input: Raf phosphorylates and activates the MEK kinase [1].
- SOS: levels 0-1. Logical rule and regulatory input: RTK-bound Grb2 recruits SOS, a guanine nucleotide –  exchange protein (GEF) that converts inactive Ras to its active GTP-bound form [1].
- Trail: levels 0-1; fixed. Logical rule: The Trail node represents environmental availability of the Trail protein outside the cell; this input node remains on/off if set ON/OFF in the absence of in silico perturbation.

Logical rules
- GF: level 1 if GF or GF_High; otherwise 0
   inputs: GF_High (activates), GF (activates)
- RTK: level 1 if not CAD and (GF_High or GF); otherwise 0
   inputs: GF_High (activates), GF (activates), CAD (inhibits)
- Grb2: level 1 if RTK and GF_High; otherwise 0
   inputs: RTK (activates), GF_High (activates)
- Ras: level 1 if Grb2 and SOS; otherwise 0
   inputs: Grb2 (activates), SOS (activates)
- RAF: level 1 if not Casp3 and Ras; otherwise 0
   inputs: Ras (activates), Casp3 (inhibits)
- mTORC2: level 1 if PIP3 or not S6K; otherwise 0
   inputs: S6K (inhibits), PIP3 (activates)
- PI3K: level 1 if Ras or RTK; otherwise 0
   inputs: RTK (activates), Ras (activates)
- PIP3: level 1 if PI3K_H or PI3K; otherwise 0
   inputs: PI3K_H (activates), PI3K (activates)
- PDK1: level 1 if PI3K and PIP3; otherwise 0
   inputs: PI3K (activates), PIP3 (activates)
- AKT_B: level 1 if not Casp3 and PIP3 and (PDK1 or mTORC2); otherwise 0
   inputs: mTORC2 (activates), PDK1 (activates), PIP3 (activates), Casp3 (inhibits)
- p110_H: level 1 if (FoxO3 and not NeddL4) or (p110_H and (FoxO3 or not NeddL4)); otherwise 0
   inputs: p110_H (activates), FoxO3 (activates), NeddL4 (inhibits)
- PI3K_H: level 1 if p110_H and PI3K and RTK and Ras; otherwise 0
   inputs: p110_H (activates), RTK (activates), Ras (activates), PI3K (activates)
- AKT_H: level 1 if AKT_B and p110_H and PI3K_H and PIP3 and PDK1 and mTORC2 and Ras; otherwise 0
   inputs: AKT_B (activates), p110_H (activates), mTORC2 (activates), PDK1 (activates), PI3K_H (activates), Ras (activates), PIP3 (activates)
- FoxO3: level 1 if not (AKT_B or AKT_H or ERK) or (not (AKT_H and (Plk1 or Plk1_H or AKT_B or ERK)) and not (Plk1 and Plk1_H and ERK)); otherwise 0
   inputs: Plk1_H (inhibits), AKT_B (inhibits), ERK (inhibits), Plk1 (inhibits), AKT_H (inhibits)
- PLCgamma: level 1 if RTK and Grb2 and p110_H and PI3K_H and PIP3; otherwise 0
   inputs: Grb2 (activates), p110_H (activates), PI3K_H (activates), RTK (activates), PIP3 (activates)
- NeddL4: level 1 if Ca2 and IP3; otherwise 0
   inputs: Ca2 (activates), IP3 (activates)
- FoxO1: level 1 if not Plk1 and not AKT_H; otherwise 0
   inputs: Plk1 (inhibits), AKT_H (inhibits)
- p21_mRNA: level 1 if (FoxO1 and FoxO3) or (not Myc and (FoxO1 or FoxO3)); otherwise 0
   inputs: FoxO3 (activates), FoxO1 (activates), Myc (inhibits)
- TSC2: level 1 if not AKT_H or not (AKT_B or ERK); otherwise 0
   inputs: AKT_B (inhibits), ERK (inhibits), AKT_H (inhibits)
- PRAS40: level 1 if not AKT_H and (not mTORC1 or not AKT_B); otherwise 0
   inputs: AKT_B (inhibits), mTORC1 (inhibits), AKT_H (inhibits)
- Rheb: level 1 if not TSC2 and DAG; otherwise 0
   inputs: TSC2 (inhibits), DAG (activates)
- mTORC1: level 1 if not Casp3 and ((Rheb and not PRAS40) or E2F1 or (CyclinB and Cdk1 and GSK3)); otherwise 0
   inputs: E2F1 (activates), Rheb (activates), GSK3 (activates), PRAS40 (inhibits), Cdk1 (activates), Casp3 (inhibits), CyclinB (activates)
- S6K: level 1 if not Casp3 and mTORC1; otherwise 0
   inputs: mTORC1 (activates), Casp3 (inhibits)
- eIF4E: level 1 if not Casp3 and mTORC1; otherwise 0
   inputs: mTORC1 (activates), Casp3 (inhibits)
- GSK3: level 1 if not AKT_H and not (S6K and ERK); otherwise 0
   inputs: S6K (inhibits), ERK (inhibits), AKT_H (inhibits)
- p21: level 1 if p21_mRNA and not Casp3 and not CyclinE; otherwise 0
   inputs: CyclinE (inhibits), p21_mRNA (activates), Casp3 (inhibits)
- pRB: level 1 if not Casp3 and not CyclinD1 and not CyclinA and (p27Kip1 or not CyclinE); otherwise 0
   inputs: CyclinE (inhibits), CyclinD1 (inhibits), p27Kip1 (activates), Casp3 (inhibits), CyclinA (inhibits)
- p27Kip1: level 1 if not Casp3 and not CyclinD1 and not (Cdk1 and CyclinB) and ((not CyclinE and FoxO3 and FoxO1) or (not CyclinA and (FoxO3 or FoxO1)) or (not CyclinE and not CyclinA)); otherwise 0
   inputs: CyclinE (inhibits), FoxO3 (activates), CyclinD1 (inhibits), Cdk1 (inhibits), FoxO1 (activates), Casp3 (inhibits), CyclinA (inhibits), CyclinB (inhibits)
- Myc: level 1 if (ERK and (eIF4E or not GSK3)) or (E2F1 and not pRB and (eIF4E or ERK or not GSK3)); otherwise 0
   inputs: eIF4E (activates), E2F1 (activates), GSK3 (inhibits), pRB (inhibits), ERK (activates)
- CyclinD1: level 1 if not CHK1 and ((not p21 and ((not GSK3 and (Myc or E2F1)) or (Myc and CyclinD1) or (Myc and E2F1) or (E2F1 and CyclinD1))) or (not pRB and E2F1 and ((Myc and CyclinD1) or (Myc and not GSK3) or (CyclinD1 and not GSK3)))); otherwise 0
   inputs: CHK1 (inhibits), E2F1 (activates), GSK3 (inhibits), p21 (inhibits), pRB (inhibits), CyclinD1 (activates), Myc (activates)
- E2F1: level 1 if not (CAD or CyclinA or pRB) and (E2F1 or Myc); otherwise 0
   inputs: E2F1 (activates), pRB (inhibits), Myc (activates), CyclinA (inhibits), CAD (inhibits)
- CyclinE: level 1 if E2F1 and Cdc6 and Pre_RC and not (pRB or p27Kip1 or CHK1 or Casp3); otherwise 0
   inputs: CHK1 (inhibits), E2F1 (activates), Cdc6 (activates), pRB (inhibits), p27Kip1 (inhibits), Pre_RC (activates), Casp3 (inhibits)
- ORC: level 1 if E2F1 or (Pre_RC and Cdt1 and Cdc6); otherwise 0
   inputs: E2F1 (activates), Cdc6 (activates), Cdt1 (activates), Pre_RC (activates)
- Cdc6: level 1 if not Casp3 and not (f4N_DNA and CyclinA) and ((E2F1 and ORC and not Plk1) or (Pre_RC and ORC and Cdc6 and Cdt1)); otherwise 0
   inputs: E2F1 (activates), ORC (activates), Cdc6 (activates), Cdt1 (activates), f4N_DNA (inhibits), Plk1 (inhibits), Pre_RC (activates), Casp3 (inhibits), CyclinA (inhibits)
- Cdt1: level 1 if not geminin and ORC and Cdc6 and not (CyclinE and CyclinA and Cdc25A) and ((Pre_RC and (E2F1 or Myc)) or (E2F1 and (Myc or not pRB))); otherwise 0
   inputs: E2F1 (activates), ORC (activates), Cdc6 (activates), CyclinE (inhibits), Cdc25A (inhibits), pRB (inhibits), geminin (inhibits), Pre_RC (activates), Myc (activates), CyclinA (inhibits)
- Pre_RC: level 1 if ORC and Cdc6 and Cdt1 and not (Replication and f4N_DNA); otherwise 0
   inputs: ORC (activates), Cdc6 (activates), Cdt1 (activates), Replication (inhibits), f4N_DNA (inhibits)
- geminin: level 1 if E2F1 and not Cdh1 and not (pAPC and Cdc20); otherwise 0
   inputs: E2F1 (activates), Cdc20 (inhibits), pAPC (inhibits), Cdh1 (inhibits)
- CyclinA_mRNA: level 1 if not CAD and ((E2F1 and not pRB) or FoxM1); otherwise 0
   inputs: E2F1 (activates), pRB (inhibits), FoxM1 (activates), CAD (inhibits)
- Emi1: level 1 if (E2F1 or not pRB or not p21) and not (Plk1 and CyclinB and Cdk1 and (U_Kinetochores or A_Kinetochores)); otherwise 0
   inputs: E2F1 (activates), p21 (inhibits), pRB (inhibits), A_Kinetochores (inhibits), Cdk1 (inhibits), Plk1 (inhibits), U_Kinetochores (inhibits), CyclinB (inhibits)
- FoxM1: level 1 if (Myc and CyclinE) or (CyclinA and Cdc25A and Cdc25B) or (Plk1 and CyclinB and Cdk1); otherwise 0
   inputs: CyclinE (activates), Cdc25A (activates), Cdk1 (activates), Cdc25B (activates), Plk1 (activates), Myc (activates), CyclinA (activates), CyclinB (activates)
- Cdc25A: level 1 if ((FoxM1 and E2F1 and not pRB) or (not Cdh1 and (FoxM1 or (E2F1 and not pRB)))) and (not (GSK3 or CHK1) or CyclinE or CyclinA or (CyclinB and Cdk1)); otherwise 0
   inputs: CHK1 (inhibits), E2F1 (activates), CyclinE (activates), GSK3 (inhibits), pRB (inhibits), FoxM1 (activates), Cdk1 (activates), Cdh1 (inhibits), CyclinA (activates), CyclinB (activates)
- CyclinA: level 1 if CyclinA_mRNA and not pAPC and ((Cdc25A and (not Cdh1 or Emi1)) or (CyclinA and ((not Cdh1 and (Emi1 or not UbcH10)) or (Emi1 and not UbcH10)))); otherwise 0
   inputs: CyclinA_mRNA (activates), Emi1 (activates), UbcH10 (inhibits), Cdc25A (activates), pAPC (inhibits), Cdh1 (inhibits), CyclinA (activates)
- Wee1: level 1 if not Casp3 and (Replication or CHK1) and not (Cdk1 and CyclinB) and (CHK1 or not (Cdk1 and CyclinA and Plk1)); otherwise 0
   inputs: CHK1 (activates), Replication (activates), Cdk1 (inhibits), Plk1 (inhibits), Casp3 (inhibits), CyclinA (inhibits), CyclinB (inhibits)
- UbcH10: level 1 if not Cdh1 or (UbcH10 and (Cdc20 or CyclinA or CyclinB)); otherwise 0
   inputs: UbcH10 (activates), Cdc20 (activates), Cdh1 (inhibits), CyclinA (activates), CyclinB (activates)
- CyclinB: level 1 if (FoxM1 or (FoxO3 and CyclinB)) and not (Cdh1 or (pAPC and Cdc20)); otherwise 0
   inputs: Cdc20 (inhibits), FoxO3 (activates), FoxM1 (activates), pAPC (inhibits), Cdh1 (inhibits), CyclinB (activates)
- Cdc25B: level 1 if FoxM1 and f4N_DNA; otherwise 0
   inputs: f4N_DNA (activates), FoxM1 (activates)
- Plk1: level 1 if not Cdh1 and (FoxM1 or Plk1_H) and ((CyclinB and Cdk1) or (CyclinA and not Wee1 and Cdc25A)); otherwise 0
   inputs: Plk1_H (activates), Cdc25A (activates), FoxM1 (activates), Wee1 (inhibits), Cdk1 (activates), Cdh1 (inhibits), CyclinA (activates), CyclinB (activates)
- Cdc25C: level 1 if f4N_DNA and Plk1 and ((Cdc25B and not CHK1) or (CyclinB and Cdk1)); otherwise 0
   inputs: CHK1 (inhibits), f4N_DNA (activates), Cdk1 (activates), Cdc25B (activates), Plk1 (activates), CyclinB (activates)
- Cdk1: level 1 if CyclinB and Cdc25C and (not CHK1 or (not Wee1 and Cdk1)); otherwise 0
   inputs: CHK1 (inhibits), Wee1 (inhibits), Cdk1 (activates), Cdc25C (activates), CyclinB (activates)
- pAPC: level 1 if (CyclinB and Cdk1 and Plk1) or (CyclinB and Cdk1 and pAPC) or (pAPC and Cdc20); otherwise 0
   inputs: Cdc20 (activates), Cdk1 (activates), Plk1 (activates), pAPC (activates), CyclinB (activates)
- Cdc20: level 1 if pAPC and not Emi1 and not Cdh1 and (not Mad2 or (not CyclinA and not (CyclinB and Cdk1))); otherwise 0
   inputs: Emi1 (inhibits), Mad2 (inhibits), Cdk1 (inhibits), pAPC (activates), Cdh1 (inhibits), CyclinA (inhibits), CyclinB (inhibits)
- Cdh1: level 1 if not (CyclinB and Cdk1) and not (CyclinA and (Emi1 or Cdc25A)); otherwise 0
   inputs: Emi1 (inhibits), Cdc25A (inhibits), Cdk1 (inhibits), CyclinA (inhibits), CyclinB (inhibits)
- Replication: level 1 if not CAD and Pre_RC and ((E2F1 and CyclinE and Cdc25A) or (Replication and CyclinA and Cdc25A and (E2F1 or not f4N_DNA))); otherwise 0
   inputs: E2F1 (activates), CyclinE (activates), Replication (activates), Cdc25A (activates), f4N_DNA (inhibits), Pre_RC (activates), CyclinA (activates), CAD (inhibits)
- f4N_DNA: level 1 if not CAD and ((Replication and ((Pre_RC and CyclinA) or f4N_DNA)) or (f4N_DNA and not Ect2)); otherwise 0
   inputs: Replication (activates), Ect2 (inhibits), f4N_DNA (activates), Pre_RC (activates), CyclinA (activates), CAD (inhibits)
- U_Kinetochores: level 1 if f4N_DNA and not Cdh1 and not A_Kinetochores and ((CyclinB and Cdk1) or U_Kinetochores); otherwise 0
   inputs: f4N_DNA (activates), A_Kinetochores (inhibits), Cdk1 (activates), U_Kinetochores (activates), Cdh1 (inhibits), CyclinB (activates)
- Mad2: level 1 if U_Kinetochores and not A_Kinetochores; otherwise 0
   inputs: A_Kinetochores (inhibits), U_Kinetochores (activates)
- A_Kinetochores: level 1 if f4N_DNA and not Cdh1 and not (pAPC and Cdc20) and (A_Kinetochores or (U_Kinetochores and Plk1 and CyclinB and Cdk1)); otherwise 0
   inputs: Cdc20 (inhibits), f4N_DNA (activates), A_Kinetochores (activates), Cdk1 (activates), Plk1 (activates), U_Kinetochores (activates), pAPC (inhibits), Cdh1 (inhibits), CyclinB (activates)
- Plk1_H: level 1 if Plk1 and FoxM1 and (Plk1_H or FoxO3 or FoxO1); otherwise 0
   inputs: Plk1_H (activates), FoxO3 (activates), FoxM1 (activates), Plk1 (activates), FoxO1 (activates)
- Ect2: level 1 if f4N_DNA and Plk1_H and Cdh1 and not U_Kinetochores and not A_Kinetochores; otherwise 0
   inputs: Plk1_H (activates), f4N_DNA (activates), A_Kinetochores (inhibits), U_Kinetochores (inhibits), Cdh1 (activates)
- Casp8: level 1 if DR4_5 or Casp3; otherwise 0
   inputs: DR4_5 (activates), Casp3 (activates)
- Casp2: level 1 if Casp3 or (U_Kinetochores and Mad2 and not (CyclinB and Cdk1)); otherwise 0
   inputs: Mad2 (activates), Cdk1 (inhibits), U_Kinetochores (activates), Casp3 (activates), CyclinB (inhibits)
- MCL_1: level 1 if not Casp3 and not Casp2 and (not GSK3 or (AKT_B and (ERK or not E2F1))) and not (Cdk1 and CyclinB and U_Kinetochores); otherwise 0
   inputs: E2F1 (inhibits), AKT_B (activates), Casp2 (inhibits), GSK3 (inhibits), ERK (activates), Cdk1 (inhibits), U_Kinetochores (inhibits), Casp3 (inhibits), CyclinB (inhibits)
- BCLXL: level 1 if not Casp3 and (BCL2 or not BAD) and (not U_Kinetochores or (Plk1 and (not (CyclinB and Cdk1) or (BCL2 and MCL_1))) or (BCL2 and MCL_1 and not (CyclinB and Cdk1))); otherwise 0
   inputs: BCL2 (activates), MCL_1 (activates), BAD (inhibits), Cdk1 (inhibits), Plk1 (activates), U_Kinetochores (inhibits), Casp3 (inhibits), CyclinB (inhibits)
- BCL2: level 1 if not (Casp3 or BAD or BIM or BIK) and (not U_Kinetochores or (MCL_1 and BCLXL) or (Plk1 and (BCLXL or MCL_1 or not (Cdk1 and CyclinB)))); otherwise 0
   inputs: MCL_1 (activates), BAD (inhibits), Cdk1 (inhibits), Plk1 (activates), U_Kinetochores (inhibits), BIK (inhibits), Casp3 (inhibits), BCLXL (activates), BIM (inhibits), CyclinB (inhibits)
- BAD: level 1 if Casp3 or not (AKT_H or AKT_B or ERK or S6K) or (Casp8 and not (AKT_B and ERK and S6K) and not (AKT_H and (AKT_B or ERK))); otherwise 0
   inputs: AKT_B (inhibits), Casp8 (activates), S6K (inhibits), ERK (inhibits), Casp3 (activates), AKT_H (inhibits)
- BIK: level 1 if not (MCL_1 or BCLXL or BCL2); otherwise 0
   inputs: BCL2 (inhibits), MCL_1 (inhibits), BCLXL (inhibits)
- BIM: level 1 if FoxO3 and GSK3 and not (ERK or MCL_1 or BCLXL or BCL2); otherwise 0
   inputs: BCL2 (inhibits), FoxO3 (activates), MCL_1 (inhibits), GSK3 (activates), ERK (inhibits), BCLXL (inhibits)
- BID: level 1 if Casp8 or (Casp2 and not (BCL2 or BCLXL or MCL_1)); otherwise 0
   inputs: BCL2 (inhibits), Casp8 (activates), Casp2 (activates), MCL_1 (inhibits), BCLXL (inhibits)
- BAK: level 1 if (BID and (BIM or BIK or not (BCL2 and BCLXL and MCL_1))) or ((BIM or BIK) and not (BCLXL or MCL_1)); otherwise 0
   inputs: BCL2 (inhibits), BID (activates), MCL_1 (inhibits), BIK (activates), BCLXL (inhibits), BIM (activates)
- BAX: level 1 if (BIM and (BID or BIK or not (BCL2 and BCLXL and MCL_1))) or ((BID or BIK) and not (BCL2 or BCLXL)); otherwise 0
   inputs: BCL2 (inhibits), BID (activates), MCL_1 (inhibits), BIK (activates), BCLXL (inhibits), BIM (activates)
- Cyto_C: level 1 if BAX or BAK; otherwise 0
   inputs: BAX (activates), BAK (activates)
- SMAC: level 1 if BAX or BAK; otherwise 0
   inputs: BAX (activates), BAK (activates)
- IAPs: level 1 if not SMAC or AKT_H; otherwise 0
   inputs: SMAC (inhibits), AKT_H (activates)
- Casp9: level 1 if Casp3 or (not IAPs and Cyto_C); otherwise 0
   inputs: IAPs (inhibits), Cyto_C (activates), Casp3 (activates)
- Casp3: level 1 if (Casp9 and Casp8) or (Casp3 and (Casp9 or Casp8)) or (not IAPs and (Casp9 or Casp8 or Casp3)); otherwise 0
   inputs: Casp8 (activates), IAPs (inhibits), Casp9 (activates), Casp3 (activates)
- CAD: level 1 if Casp3 and Casp9; otherwise 0
   inputs: Casp9 (activates), Casp3 (activates)
- ATR: level 1 if Replication; otherwise 0
   inputs: Replication (activates)
- CHK1: level 1 if ATR; otherwise 0
   inputs: ATR (activates)
- Ca2: level 1 if IP3; otherwise 0
   inputs: IP3 (activates)
- DAG: level 1 if PLCgamma; otherwise 0
   inputs: PLCgamma (activates)
- DR4_5: level 1 if active inputs are exactly {Trail}; otherwise 0
   inputs: Trail (activates)
- ERK: level 1 if MEK and not BIK; otherwise 0
   inputs: MEK (activates), BIK (inhibits)
- IP3: level 1 if PLCgamma; otherwise 0
   inputs: PLCgamma (activates)
- MEK: level 1 if RAF; otherwise 0
   inputs: RAF (activates)
- SOS: level 1 if Grb2; otherwise 0
   inputs: Grb2 (activates)